IGF1R-overexpression to PI3K signaling pathway
KEGG network element N00238, Homo sapiens
Type: Variant

Definition
IGF2 -> IGF1R* -> PI3K -> PIP3 -> AKT -> MTOR -> S6K

Steps
1) IGF2 activates IGF1R*.
2) IGF1R* activates PI3K (PIK3CA, PIK3CB, PIK3CD).
3) PI3K leads to PIP3 (Phosphatidylinositol-3, 4, 5-trisphosphate).
4) PIP3 activates AKT (AKT1, AKT2, AKT3).
5) AKT activates MTOR.
6) MTOR activates S6K (RPS6KB1, RPS6KB2).

Variants
  3480v1 (IGF1R*)  IGF1R overexpression

Metabolites
  Phosphatidylinositol-3,4,5-trisphosphate (C05981)

Genes
  IGF2; insulin like growth factor 2 (GeneID 3481)
  IGF1R; insulin like growth factor 1 receptor (GeneID 3480)
  PIK3CA; phosphatidylinositol-4,5-bisphosphate 3-kinase catalytic subunit alpha (GeneID 5290)
  PIK3CB; phosphatidylinositol-4,5-bisphosphate 3-kinase catalytic subunit beta (GeneID 5291)
  PIK3CD; phosphatidylinositol-4,5-bisphosphate 3-kinase catalytic subunit delta (GeneID 5293)
  AKT1; AKT serine/threonine kinase 1 (GeneID 207)
  AKT2; AKT serine/threonine kinase 2 (GeneID 208)
  AKT3; AKT serine/threonine kinase 3 (GeneID 10000)
  MTOR; mechanistic target of rapamycin (GeneID 2475)
  RPS6KB1; ribosomal protein S6 kinase B1 (GeneID 6198)
  RPS6KB2; ribosomal protein S6 kinase B2 (GeneID 6199)

Network maps
  Hepatocellular carcinoma (nt06263)
  PI3K signaling (cancer) (nt06214)

Pathways
  Hepatocellular carcinoma (hsa05225)

Diseases
  Hepatocellular carcinoma (H00048)

References
  Whittaker S et al. The role of signaling pathways in the development and treatment of hepatocellular carcinoma. Oncogene 29:4989-5005 (2010) doi:10.1038/onc.2010.236
  Kudo M. Signaling pathway and molecular-targeted therapy for hepatocellular carcinoma. Dig Dis 29:289-302 (2011) doi:10.1159/000327562
  Minguez B et al. Pathogenesis of hepatocellular carcinoma and molecular therapies. Curr Opin Gastroenterol 25:186-94 (2009) doi:10.1097/MOG.0b013e32832962a1
